A lipid-related gene of Saccharomyces cerevisiae S288c (LIPID MAPS Proteome Database).

KEGG pathways: Meiosis - yeast
GO function: RNA polymerase II core promoter proximal region sequence-specific DNA binding (IDA); RNA polymerase II core promoter proximal region sequence-specific DNA binding transcription factor activity involved in negative regulation of transcription (IDA); repressing transcription factor binding (IDA); transcription factor binding transcription factor activity (IGI); zinc ion binding (IEA)
GO process: chromatin remodeling (IMP); lipid particle organization (IMP); negative regulation of inositol biosynthetic process by negative regulation of transcription from RNA polymerase II promoter (IMP); negative regulation of transcription from RNA polymerase II promoter during meiosis (IMP); negative regulation of transcription from RNA polymerase II promoter during mitosis (IMP); nitrogen catabolite repression of transcription from RNA polymerase II promoter (IMP); positive regulation of meiosis by negative regulation of transcription from RNA polymerase II promoter (IMP); positive regulation of meiosis by positive regulation of transcription from RNA polymerase II promoter (IMP); positive regulation of phosphatidylcholine biosynthetic process by positive regulation of transcription from RNA polymerase II promoter (IMP); positive regulation of phosphatidylserine biosynthetic process by positive regulation of transcription from RNA polymerase II promoter (IMP); positive regulation of transcription from RNA polymerase II promoter during meiosis (IMP); pseudohyphal growth (IMP); spore germination (IMP)
GO component: Rpd3L complex (IDA)
Domains: Zn(2)-C6 fungal-type DNA-binding domain

Together, these records describe UME6, Ume6p (Saccharomyces cerevisiae S288c).